MNXR150500: S-adenosyl-L-methionine:1,2-diacyl-sn-glycerol 3-amino-3-carboxypropyltransferase

Reaction: S-methyl-5'-thioadenosine (MNXM1101977) + H(+) (MNXM1) + Diacylglycerylhomoserine (MNXM726815) = S-adenosyl-L-methionine (MNXM1363767) + 1,2-Diacyl-sn-glycerol (MNXM738570)
Mass and charge balanced.
Compounds:
- S-methyl-5'-thioadenosine (MNXM1101977; chebi:17509), C11H15N5O3S, charge 0, SMILES CSC[C@H]1O[C@@H](N2C=NC3=C2N=CN=C3N)[C@H](O)[C@@H]1O
- H(+) (MNXM1; mnx:PROTON), H, charge 1, SMILES [H+]
- Diacylglycerylhomoserine (MNXM726815; chebi:81557), C9H13NO7*2, charge 0, SMILES [*]C(=O)OCC(COCCC(N)C(=O)O)OC([*])=O
- S-adenosyl-L-methionine (MNXM1363767; chebi:59789), C15H23N6O5S, charge 1, SMILES C[S+](CC[C@H]([NH3+])C(=O)[O-])C[C@H]1O[C@@H](N2C=NC3=C2N=CN=C3N)[C@H](O)[C@@H]1O
- 1,2-Diacyl-sn-glycerol (MNXM738570; keggC:C00641), C5H6O5*2, charge 0, SMILES [*]C(=O)OCC(CO)OC([*])=O

The same reaction in each source database:
- KEGG R09072 (S-adenosyl-L-methionine:1,2-diacyl-sn-glycerol 3-amino-3-carboxypropyltransferase): 1,2-Diacyl-sn-glycerol + S-Adenosyl-L-methionine <=> Diacylglycerylhomoserine + 5'-Methylthioadenosine
